Text mining of the figure suggests these Homo sapiens genes: SOX2, MAML2, MAML3, ZEB2, ZEB1, SUZ12, CDH1, CDK6, RND3, CCND1, GATA4, XIAP

Caption: Tumor suppressive signatures of miR-200. (A) MiR-200 inhibits EMT by interacting with ZEB1/2 and the Notch pathway. (B) MiR-200 represses self-renewal and differentiation in CSCs. (C) MiR-200 is involved in the regulation of cell division and apoptosis.
Paper: MiR-200, a new star miRNA in human cancer. Xiangling Feng, et al. Cancer Lett. ;344(2):166-173. PMC3946634, F1
Pathway figure: Tumor suppressive signatures of miR-200
